Ortholog: L-lactate dehydrogenase complex protein LldG
KEGG ortholog K00782
Symbol: lldG

Functional classification:
* KEGG Orthology (KO) > Not Included in Pathway or Brite > Unclassified: metabolism > Carbohydrate metabolism

Genes in model organisms:
* Escherichia coli K-12 MG1655: ykgG
* Bacillus subtilis subsp. subtilis 168: yvbY

Cross-references:
* COG: COG1556

References:
* Pinchuk GE et al. Genomic reconstruction of Shewanella oneidensis MR-1 metabolism reveals a previously uncharacterized machinery for lactate utilization. Proc Natl Acad Sci U S A 106:2874-9 (2009) doi:10.1073/pnas.0806798106
